Reaction: (2E)-tricosenoyl-CoA (MNXM1104109) + H(+) (MNXM1) + NADPH (MNXM738702) = tricosanoyl-CoA (MNXM1104122) + NADP(+) (MNXM5)
Mass and charge balanced.
Compounds:
- (2E)-tricosenoyl-CoA (MNXM1104109; chebi:90119), C44H74N7O17P3S, charge -4, SMILES CCCCCCCCCCCCCCCCCCCC/C=C/C(=O)SCCNC(=O)CCNC(=O)[C@H](O)C(C)(C)COP(=O)([O-])OP(=O)([O-])OC[C@H]1O[C@@H](N2C=NC3=C2N=CN=C3N)[C@H](O)[C@@H]1OP(=O)([O-])[O-]
- H(+) (MNXM1; mnx:PROTON), H, charge 1, SMILES [H+]
- NADPH (MNXM738702; chebi:57783), C21H26N7O17P3, charge -4, SMILES NC(=O)C1=CN([C@@H]2O[C@H](COP(=O)([O-])OP(=O)([O-])OC[C@H]3O[C@@H](N4C=NC5=C4N=CN=C5N)[C@H](OP(=O)([O-])[O-])[C@@H]3O)[C@@H](O)[C@H]2O)C=CC1
- tricosanoyl-CoA (MNXM1104122; chebi:90118), C44H76N7O17P3S, charge -4, SMILES CCCCCCCCCCCCCCCCCCCCCCC(=O)SCCNC(=O)CCNC(=O)[C@H](O)C(C)(C)COP(=O)([O-])OP(=O)([O-])OC[C@H]1O[C@@H](N2C=NC3=C2N=CN=C3N)[C@H](O)[C@@H]1OP(=O)([O-])[O-]
- NADP(+) (MNXM5; chebi:58349), C21H25N7O17P3, charge -3, SMILES NC(=O)C1=CC=C[N+]([C@@H]2O[C@H](COP(=O)([O-])OP(=O)([O-])OC[C@H]3O[C@@H](N4C=NC5=C4N=CN=C5N)[C@H](OP(=O)([O-])[O-])[C@@H]3O)[C@@H](O)[C@H]2O)=C1

The same reaction in each source database:
- BiGG: Nicotinamide adenine dinucleotide phosphate + Tricosanoyl Coenzyme A = H+ + Nicotinamide adenine dinucleotide phosphate - reduced + (2E)-Tricosenoyl Coenzyme A
- VMH: h + Nicotinamide adenine dinucleotide phosphate - reduced + (2E)-Tricosenoyl-CoA => Nicotinamide adenine dinucleotide phosphate + Tricosanoyl Coenzyme A

Names: Very-Long-Chain Enoyl Coenzyme A Reductase

Source identifiers: BiGG HMR_2270, VMH HMR_2270
MetaNetX MNXR158486
